Rex regulon
Rhodococcus erythropolis PR4, RegPrecise 3

Biological process: Energy metabolism
Effector: NADH
Regulator family: Rex
Regulator locus tag: RER_16400
Regulog: Rex - Actinomycetales
Regulator type: Transcription factor
Regulation mode: repressor
Size: 8 genes in 4 operons
Method: comparative genomics reconstruction; positions are relative to the first gene's start codon

Regulated operons:
Operon fadD
  Site: ATGTGATGCAATGCACAT at -51 (score 4.5)
  fadD (RER_40980): Long-chain-fatty-acid--CoA ligase (EC 6.2.1.3)
Operon choD
  Site: TTGTGGTGGTAGTCACAA at -69 (score 4.5)
  choD (RER_19350): Cholesterol oxidase (EC 1.1.3.6)
Operon whiB
  Site: TCGTGAAAGCATTCACAA at -106 (score 6.1)
  whiB (RER_21900): WhiB-family transcriptional regulator involved in differentiation and sporulation
Operon rex-hemA-hemC-hemD-hemB
  Sites: TCGTGACGATTTACGCAA at -219 (score 4.1); TTGTGCATGGGTTCACAA at -127 (score 5.7)
  rex (RER_16400): Redox-sensitive transcriptional regulator Rex
  hemA (RER_16410): Glutamyl-tRNA reductase (EC 1.2.1.70)
  hemC (RER_16420): Porphobilinogen deaminase (EC 2.5.1.61)
  hemD (RER_16430): Uroporphyrinogen-III methyltransferase (EC 2.1.1.107) / Uroporphyrinogen-III synthase (EC 4.2.1.75)
  hemB (RER_16440): Porphobilinogen synthase (EC 4.2.1.24)
